# CDKN2A mutation
KEGG variant 1029v2, Homo sapiens
Type: 
Gene: CDKN2A  cyclin-dependent kinase inhibitor 2A isoform p16INK4a

Variations:
* mutation G23D; ClinVar: 420108; dbSNP: rs1064794292; COSM: 13800
* mutation R80STOP; ClinVar: 9409; dbSNP: rs121913388; COSM: 12475
* mutation H83Y; ClinVar: 376307; dbSNP: rs121913385; COSM: 12504
* mutation Q50STOP; ClinVar: 220711; dbSNP: rs864622636; COSM: 12506
* mutation R58STOP; ClinVar: 376310; dbSNP: rs121913382
* mutation E61STOP; ClinVar: 376308; dbSNP: rs121913383
* mutation E69STOP; ClinVar: 376308; dbSNP: rs121913383; COSM: 13281
* mutation E88STOP; ClinVar: 376305; dbSNP: rs121913384; COSM: 12512
* mutation W110STOP; ClinVar: 376303; dbSNP: rs121913389
* mutation P114L; ClinVar: 77637; dbSNP: rs121913386; COSM: 12476
* mutation Q50H; ClinVar: 376384; dbSNP: rs1057519882; COSM: 3395757 1648141
* mutation R112G; ClinVar: 233484; dbSNP: rs876660436; COSM: 12503
* mutation H123Q; ClinVar: 127526; dbSNP: rs6413463; COSM: 13463
* mutation Y44STOP; ClinVar: 182409; dbSNP: rs730881673
* mutation D84Y; ClinVar: 376306; dbSNP: rs11552822; COSM: 13299
* mutation D108Y; ClinVar: 182423; dbSNP: rs121913381; COSM: 13489
* mutation V106M; COSM: 13505
* mutation M52K; COSM: 13436
* mutation R107C; COSM: 13788
* mutation Y129C; COSM: 13633
* mutation N42D; COSM: 13498
* mutation V51I; COSM: 13496
* mutation V51D; COSM: 3395750
* mutation A73T; COSM: 13766
* mutation H98Y; COSM: 13787
* mutation A85T; COSM: 13786
* mutation T93R; COSM: 13796
* mutation A102V; COSM: 13675
* mutation A20P; COSM: 13521
* mutation G35E; COSM: 13259
* mutation P48L; COSM: 12743
* mutation P81L; COSM: 13224
* mutation E88K; COSM: 12550
* mutation G89S; COSM: 13723
* mutation D116Y; COSM: 13807
* mutation H98P; COSM: 87427
* mutation D74N; COSM: 13474
* mutation D108H; COSM: 13520
* mutation E69K; COSM: 12508
* mutation G111D; COSM: 13508
* mutation E69V; COSM: 13717
* mutation A20E; COSM: 12505
* mutation H66Y; COSM: 13620
* mutation H83N; COSM: 13705
* mutation D84H; COSM: 13613
* mutation T93A; COSM: 13617
* mutation E120K; COSM:13296
* mutation E120A; COSM: 13614

Networks:
* Cell cycle (cancer) (nt06230)
* Pancreatic cancer (nt06262)
* Non-small cell lung cancer (nt06266)
* Melanoma (nt06268)
* Chronic myeloid leukemia (nt06276)

Diseases:
* Chronic myeloid leukemia (H00004)
* Non-small cell lung cancer (H00014)
* Pancreatic cancer (H00019)
* Melanoma (H00038)

References:
* Foulkes WD et al. The CDKN2A (p16) gene and human cancer. Mol Med 3:5-20 (1997) PMID:9132280
* Freedberg DE et al. Frequent p16-independent inactivation of p14ARF in human melanoma. J Natl Cancer Inst 100:784-95 (2008) doi:10.1093/jnci/djn157
